MNXR203957: reaction in the MetaNetX namespace

Reaction: 3-S-hydroxy-pravastatin-tetranor [side 1] = 3-S-hydroxy-pravastatin-tetranor [side 2]
Mass and charge balanced. Transport between compartments.
Compounds:
- 3-S-hydroxy-pravastatin-tetranor (MNXM1581190; vmhM:3hpvstet), C19H27NaO6, charge 0, SMILES CC(O)C(C)C(=O)OC1CC(O)C=C2C=CC(C)C(CCC(=O)[O-])C21.[Na+]

The same reaction in each source database:
- VMH 3HPVSTETtev: 3-S-hydroxy-pravastatin-tetranor [cytosol] => 3-S-hydroxy-pravastatin-tetranor [extracellular]
